RNU5A-1 (Homo sapiens): relations recorded in Comparative Toxicogenomics Database

RNU5A-1 is affected by aristolochic acid A [PMID 33212167]; doxorubicin [PMID 29803840].